# endogenous retrovirus group PABLB member 1 Env polyprotein
KEGG ortholog K24616
Symbol: ERVPABLB-1, CAR1
